# Ethacrynate sodium (USP)
KEGG drug D04079

## Properties
* Formula: C13H11Cl2O4. Na
* Exact mass: 323.9932
* Mol weight: 325.12

## Efficacy
* Diuretic, Na-K-Cl cotransporter inhibitor

## Targets
* SLC12A1 (NKCC2)
* SLC12A2 (NKCC1)

## Interactions
* Drug interaction

## Class
* Cardiovascular agent
* DG01748  Loop diuretic

## Classification
* Anatomical Therapeutic Chemical (ATC) classification > C CARDIOVASCULAR SYSTEM > C03 DIURETICS > C03C HIGH-CEILING DIURETICS > C03CC Aryloxyacetic acid derivatives > C03CC01 Etacrynic acid
* USP drug classification > Cardiovascular Agents > Diuretics, Loop > Ethacrynate
* Drug groups > Cardiovascular agent > DG01748  Loop diuretic > DG00274  Etacrynic acid
* Target-based classification of drugs > Transporters > Solute carrier family > SLC12 > SLC12A1 (NKCC2)
* Target-based classification of drugs > Transporters > Solute carrier family > SLC12 > SLC12A2 (NKCC1)

## Comment
* Loop diuretic
* Aryloxyacetic acid derivative
* Component of Edecrin (TN)
* ATC code: C03CC01
* Chemical structure group: DG00274
* Product (DG00274): D00313<US> D04079<US>

## Cross-references
* CAS: 6500-81-8
* PubChem: 47206035
* LigandBox: D04079
* J-GLOBAL: J8.417D
